Type: chemical
Organism: Homo sapiens

Targets:
1. [this chemical] down-regulates S1PR1 by chemical inhibition. PMID 22225501

Regulator: fingolimod
Identifier: CHEBI:63115